Target: MINK1
Organism: Homo sapiens
Identifier: Q8N4C8
Protein name: Misshapen-like kinase 1

Regulation collected from pathway and interaction resources:
1. MAP3K4 (Mitogen-activated protein kinase kinase kinase 4) activates MINK1 [CA1, Cui2007, Wang; PMID 9305639]
2. Signalling regulators without a cited paper, each acts on MINK1: CHEK1 [PhosphoSite, iPTMnet]; MINK1 [iPTMnet]
3. FOXP3 (Forkhead box protein P3) regulates transcription of MINK1 [HTRIdb; PMID 20554955]
4. Small molecules without a cited paper, each acts on MINK1: 123631, 176870, 216239, 3062316 [CancerDrugsDB]
5. Phosphorylation at Thr280 by CHEK1 [PhosphoSite]
6. Binding partners, no direction known: MAP4K4 [HINT, IntAct; PMID 25852190, 32707033, 33961781]; RAP2A [HINT, SPIKE; PMID 18930710, 33961781]

Intercellular roles and location: intracellular, receptor, transmembrane
NetPath pathways: Epidermal growth factor receptor (EGFR)
SignaLink pathways: Receptor tyrosine kinase